Organism: Homo sapiens

Steps (the source gives no order; links and order are inferred where one step's product is used by another):

Reaction 1: Complex assembly
Reaction: GNAI2/GDP/G beta/gamma {inactive} + IL8/CXCR1 {active, form 2} [integral to membrane] + GTP -> GNB1/GNG2 {active} + GDP + IL8/CXCR1 {active, form 2} [integral to membrane] + GNAI2/GTP {active, form 2}
Where:
  GNAI2/GDP/G beta/gamma {inactive} = complex of GNG2, GDP, GNAI2, GNB1
  IL8/CXCR1 {active, form 2} = complex of IL8 (CXCL8), CXCR1
  GNB1/GNG2 {active} = complex of GNG2, GNB1
  GNAI2/GTP {active, form 2} = complex of GNAI2, GTP (MTG1)
PMID: 10188995, 8903513, 8662698
Followed by: step 2, step 4, step 10, cAMP biosynthetic process

Reaction 2
Reaction: PLC beta 2 (PLCB2) -> PLC beta 2 (PLCB2) {active} [plasma membrane]
Catalyst: GNB1/GNG2 {active}
PMID: 8316840
Followed by: step 3

Reaction 3
Reaction: PI-4-5-P2 [plasma membrane] -> IP3 + DAG
Catalyst: PLC beta 2 (PLCB2) {active} [plasma membrane]
PMID: 8316840
Followed by: step 8, step 6, step 9

Reaction 4
Reaction: PLC beta 3 (PLCB3) -> PLC beta 3 (PLCB3) {active} [plasma membrane]
Catalyst: GNB1/GNG2 {active}
PMID: 10669417
Followed by: step 5

Reaction 5
Reaction: PI-4-5-P2 [plasma membrane] -> IP3 + DAG
Catalyst: PLC beta 3 (PLCB3) {active} [plasma membrane]
PMID: 10669417
Followed by: step 8, step 6, step 9

Reaction 6
Reaction: Classical PKCs -> Classical PKCs {active} [plasma membrane]
Catalyst: DAG | Ca2+ [cytoplasm]
Where:
  Classical PKCs = any of PRKCG, PRKCB1, PRKCB2, PKC alpha (PRKCA)
  Classical PKCs {active} = any of PRKCG, PRKCB1, PRKCB2, PKC alpha (PRKCA)
PMID: 15905535
Followed by: step 7

Reaction 7
Reaction: PLD1 -> PLD1 {active} [plasma membrane]
Catalyst: Classical PKCs {active} [plasma membrane]
PMID: 7812007, 8692878
Followed by: chemotaxis

Reaction 8
Reaction: PKC epsilon (PRKCE) -> PKC epsilon (PRKCE) {active} [plasma membrane]
Catalyst: DAG
PMID: 15905535
Followed by: basophil degranulation

Reaction 9: Transport
Reaction: Ca2+ -> Ca2+ [cytoplasm]
Catalyst: IP3
PMID: 10188995, 8662698, 7750573, 8702797

Reaction 10: Complex assembly
Reaction: GNB1/GNG2 {active} + PI3K-gamma/p84 -> G beta/gamma/PI3K-gamma/p84 {active} [integral to membrane]
Where:
  PI3K-gamma/p84 = complex of PI3Kgamma (PIK3CG), p84 (PIK3R6)
  G beta/gamma/PI3K-gamma/p84 {active} = complex of PI3Kgamma (PIK3CG), GNG2, p84 (PIK3R6), GNB1
PMID: 18662984, 10669418
Followed by: step 13, step 11, chemotaxis, respiratory burst

Reaction 11
Reaction: PI-4-5-P2 -> PI-3-4-5-P3
Compartment: plasma membrane
Catalyst: G beta/gamma/PI3K-gamma/p84 {active} [integral to membrane]
PMID: 16798838
Followed by: step 12

Reaction 12: Transport with reaction
Reaction: Akt1 [cytoplasm] -> Akt1 {active, O-phospho-L-threonine at 308} [plasma membrane]
Catalyst: PI-3-4-5-P3 [plasma membrane] | PDK1 (PDPK1)
PMID: 16798838
Followed by: chemotaxis

Reaction 13: Complex assembly
Reaction: Cbl + G beta/gamma/PI3K-gamma/p84 {active} [integral to membrane] -> G beta/gamma/PI3K-gamma/p84/CBL {active} [integral to membrane]
Where:
  G beta/gamma/PI3K-gamma/p84/CBL {active} = complex of PI3Kgamma (PIK3CG), GNG2, p84 (PIK3R6), GNB1, Cbl {active, O4'-phospho-L-tyrosine at 700}
PMID: 16798838
Followed by: chemotaxis

Reaction 14
Reaction: IL8/CXCR1 {active, form 2} -> IL8/CXCR1 {active, form 1}
Compartment: integral to membrane
Catalyst: GRK2 {active}
Where:
  IL8/CXCR1 {active, form 1} = complex of IL8 (CXCL8), CXCR1 {phosphorylated residue}
PMID: 12626541, 7578017, 10347185, 9553132
Followed by: step 15

Reaction 15: Complex assembly
Reaction: beta Arrestin1-2 + IL8/CXCR1 {active, form 1} [integral to membrane] -> IL8/CXCR1/beta Arrestin1-2 {active} [integral to membrane]
Where:
  beta Arrestin1-2 = any of beta Arrestin2 (ARRB2), beta Arrestin1 (ARRB1)
  IL8/CXCR1/beta Arrestin1-2 {active} = complex of beta Arrestin1-2, IL8 (CXCL8), CXCR1 {phosphorylated residue}
PMID: 12626541, 10347185
Followed by: step 18, step 16

Reaction 16: Transport
Reaction: IL8/CXCR1/beta Arrestin1-2 {active} [integral to membrane] -> IL8/CXCR1/beta Arrestin1-2 {active} [clathrin-coated vesicle]
Catalyst: DNM1/GTP {active} | RAB5/GTP {active, form 2}
Positive regulators: the process receptor internalization
Where:
  DNM1/GTP {active} = complex of DNM1, GTP (MTG1)
  RAB5/GTP {active, form 2} = complex of GTP (MTG1), RAB5 (RAB5A)
PMID: 8702597, 15028716, 12626541, 9726994, 10347185, 10623425
Followed by: step 17

Reaction 17: Complex assembly
Reaction: IL8/CXCR1/beta Arrestin1-2 {active} [clathrin-coated vesicle] -> IL8/CXCR1 {active, form 2} [early endosome] + beta Arrestin1-2
PMID: 10347185
Followed by: step 15, step 19

Reaction 18: Complex assembly
Reaction: IL8/CXCR1/beta Arrestin1-2 {active} [integral to membrane] + Hck-Fgr-Lyn -> IL8/CXCR1/beta Arrestin1-2/Hck-Fgr-Lyn {active} [azurophil granule]
Where:
  Hck-Fgr-Lyn = any of Fgr, Lyn, Hck
  IL8/CXCR1/beta Arrestin1-2/Hck-Fgr-Lyn {active} = complex of beta Arrestin1-2, IL8 (CXCL8), Hck-Fgr-Lyn-active {active}, CXCR1 {phosphorylated residue}
  Hck-Fgr-Lyn-active {active} = any of Fgr {active, O4'-phospho-L-tyrosine at 412}, Lyn {active, O4'-phospho-L-tyrosine at 396}, Hck {active, O4'-phospho-L-tyrosine at 410}
PMID: 10973280
Followed by: neutrophil degranulation

Reaction 19: Transport
Reaction: IL8/CXCR1 {active, form 2} [early endosome] -> IL8/CXCR1 {active, form 2} [integral to membrane]
Positive regulators: the process actin filament polymerization | the process receptor recycling
PMID: 15028716, 10623425, 11145710

Reaction 20: Complex assembly
Reaction: GNA15/GDP/G beta/gamma {inactive} + IL8/CXCR1 {active, form 2} [integral to membrane] + GTP -> GDP + GNA15/GTP {active} + IL8/CXCR1 {active, form 2} [integral to membrane] + GNB1/GNG2
Where:
  GNA15/GDP/G beta/gamma {inactive} = complex of GNG2, GNA15, GDP, GNB1
  GNA15/GTP {active} = complex of GNA15, GTP (MTG1)
  GNB1/GNG2 = complex of GNG2, GNB1
PMID: 8316840
Followed by: step 21

Reaction 21
Reaction: PLC beta -> PLC beta {active} [plasma membrane]
Catalyst: GNA15/GTP {active}
Where:
  PLC beta = any of PLC beta 3 (PLCB3), PLC beta 2 (PLCB2), PLC beta 1 (PLCB1)
  PLC beta {active} = any of PLC beta 3 (PLCB3), PLC beta 2 (PLCB2), PLC beta 1 (PLCB1)
PMID: 8316840

Reaction 22: Complex assembly
Reaction: GNA14/GDP/G beta/gamma {inactive} + IL8/CXCR1 {active, form 2} [integral to membrane] + GTP -> GDP + IL8/CXCR1 {active, form 2} [integral to membrane] + GNB1/GNG2 + GNA14/GTP {active}
Where:
  GNA14/GDP/G beta/gamma {inactive} = complex of GNG2, GDP, GNB1, GNA14
  GNA14/GTP {active} = complex of GTP (MTG1), GNA14
PMID: 8316840
Followed by: step 23

Reaction 23
Reaction: PLC beta -> PLC beta {active} [plasma membrane]
Catalyst: GNA14/GTP {active}
PMID: 8316840

Reaction 24: Complex assembly
Reaction: IL8 (CXCL8) [extracellular region] + CXCR1 [integral to membrane] -> IL8/CXCR1 {active, form 2} [integral to membrane]
PMID: 8316840, 1840701, 8626516, 8702798, 1379593

Participating genes (29): AKT1, ARRB1, ARRB2, CBL, CXCL8, CXCR1, DNM1, FGR, GNA14, GNA15, GNAI2, GNB1, GNG2, GRK2, HCK, LYN, MTG1, PDPK1, PIK3CG, PIK3R6, PLCB1, PLCB2, PLCB3, PLD1, PRKCA, PRKCB, PRKCE, PRKCG, RAB5A

Name of the pathway: IL8- and CXCR1-mediated signaling events
NCI-Nature Pathway Interaction Database il8cxcr1_pathway

Outcomes:
- chemotaxis: negative regulators: G beta/gamma/PI3K-gamma/p84/CBL {active}
- chemotaxis: positive regulators: PLD1 {active}
- chemotaxis: positive regulators: G beta/gamma/PI3K-gamma/p84 {active}
- chemotaxis: positive regulators: Akt1 {active, O-phospho-L-threonine at 308}
- cAMP biosynthetic process: negative regulators: GNAI2/GTP {active, form 2}
- neutrophil degranulation: positive regulators: IL8/CXCR1/beta Arrestin1-2/Hck-Fgr-Lyn {active}
- respiratory burst: positive regulators: G beta/gamma/PI3K-gamma/p84 {active}
- basophil degranulation: positive regulators: PKC epsilon (PRKCE) {active}